A biochemical reaction

[Equation]
13-Deoxycarminomycin + NADPH + H+ + Oxygen <=> 13-Dihydrocarminomycin + NADP+ + H2O

[Compounds]
H2O (C00001, H2O)
NADPH (C00005, C21H30N7O17P3)
NADP+ (C00006, C21H29N7O17P3)
Oxygen (C00007, O2)
H+ (C00080, H)
13-Deoxycarminomycin (C12428, C26H29NO9)
13-Dihydrocarminomycin (C12431, C26H29NO10)

[Substrate-product pairs]
NADPH / NADP+ (RC00001)
13-Deoxycarminomycin / 13-Dihydrocarminomycin (RC01674)

[Pathways]
Biosynthesis of type II polyketide products (map01057)
Biosynthesis of secondary metabolites (map01110)

The reaction described above: 13-deoxycarminomycin,NADPH:oxygen oxidoreductase (13-hydroxylating)
KEGG reaction R06691

[Enzymes]
13-deoxydaunorubicin hydroxylase (EC 1.14.13.181)

[Orthologs]
13-deoxydaunorubicin hydroxylase (doxA, CYP129A, K15955)

[Cross-references]
RHEA: 56363
